Curated chemical-gene interactions, Comparative Toxicogenomics Database
Organism: Carassius auratus

The compound results in decreased activity of protein:
- CAT (PMID 18304661)

The compound results in increased activity of protein:
- GSR (PMID 18304661)

Compound: chromium hexavalent ion (MeSH C074702)
